Organism: Brucella abortus biovar 1 (strain 9-941)

Sub-pathway: phosphatidylethanolamine from CDP-diacylglycerol
Step 2 of 2: Phosphatidylserine decarboxylase proenzyme, gene psd (BruAb1_0465), UniProt Q57ES4, EC 4.1.1.65
  a 1,2-diacyl-sn-glycero-3-phospho-L-serine + H(+) = a 1,2-diacyl-sn-glycero-3-phosphoethanolamine + CO2 [RHEA:20828]
  Cofactors: pyruvate
  Location: Cell membrane; Peripheral membrane protein
  Function: Catalyzes the formation of phosphatidylethanolamine (PtdEtn) from phosphatidylserine (PtdSer).
  Evidence for the pathway: by sequence model

Pathway: phosphatidylethanolamine biosynthesis (phospholipid metabolism) in Brucella abortus biovar 1 (strain 9-941).
